MNXR130931: reaction in the MetaNetX namespace

Reaction: Benzyloxycarbonyl-Glu-Arg (MNXM167196) + coumarin 120 (MNXM16857) = Benzyloxycarbonyl-Glu-Arg-7-amino-4-methylcoumarin (MNXM167197) + H2O (WATER)
Not balanced or not checked.
EC numbers: 3.4.22

The same reaction in each source database:
- SABIO-RK 11937: H2O + Benzyloxycarbonyl-Glu-Arg-7-amino-4-methylcoumarin = NH2Mec + Benzyloxycarbonyl-Glu-Arg
